Two major signaling pathways activated by HBV and HCV in hepatocarcinogenesis
Epidemiology and Management of Hepatocellular Carcinoma. Ju Dong Yang, et al. Infect Dis Clin North Am. ;24(4):899-viii. PMC3949429, F2

Two major signaling pathways activated by HBV and HCV in hepatocarcinogenesis. Cytosolic β-catenin is normally phosphorylated by a complex of adenomatous polyposis coli (APC), Axin, and glycogen synthase kinase 3β(GSK3β) and then degraded by the proteasome (dotted lines). Increased Wnt expression by HCV core protein activates Wnt/β-catenin pathway. GSK3β, APC, Axin complex is dissociated by Dishevelled and this results in the accumulation of cytosolic and nuclear β-catenin, which interacts with T-cell factor (TCF) and lymphoid enhancer binding protein (Lef), leading to the expression of target genes that stimulate liver cell proliferation. (A) HBx protein inactivates GSK3β via Src. This inactivation eventually results in the accumulation of nuclear β-catenin and increases the expression of genes involved in liver cell proliferation. (B) HCV NS5a protein interacts with p85. This interaction leads to the activation of Akt. Activated Akt phosphorylates Bad and decreases apoptosis of liver cells. At the same time, Akt phosphorylates GSK3β, thereby preventing proteasomal degradation of β-catenin. (C) HBx protein increases the cytosolic calcium level, leading to activation of the Ras-Raf-ERK and Ras-MEKK-JNK cascades. AP-1, activator protein-1; ERK, extracellular signal-regulated kinase; IRS-1, insulin receptor substrate-1; JNK, jun, N-terminal kinase; PI3K, phosphatidylinositol-3 kinase. (Modified from Branda M, Wands JR. Signal transduction cascades and Hepatitis B and C related hepatocellular carcinoma. Hepatology 2006;43(5):891; with permission.)

Possible Homo sapiens genes, matched automatically to the figure's text: IGF1, SRC, APC, IRS1, GRB2, CTNNB1, BAD
